Konduru2020 - Genome-scale metabolic reconstruction and in silico analysis of rice leaf blight pathogen, Xanthomonas oryzae (BioModels MODEL1912100001): beta-Alanine metabolism
Organism: Xanthomonas oryzae
5 reactions and 5 genes.

- L-Aspartate + H+ => beta-Alanine + CO2 in the cytosol or cell or cytosol. Aspartate 1-decarboxylase (EC 4.1.1.11), encoded by XOO2361.
- beta-Alanine + Pyruvate <=> L-Alanine + Malonate semialdehyde in the cytosol or cell or cytosol. B alanine pyruvate aminotransferase (EC 2.6.1.18), encoded by XOO2793.
- beta-Alanine + ATP + (R)-Pantoate => AMP + H+ + (R)-Pantothenate + Diphosphate in the cytosol or cell or cytosol. Pantothenate synthase (EC 6.3.2.1), encoded by XOO2363.
- FAD + Propanoyl-CoA => FADH2 + Propenoyl-CoA in the cytosol or cell or cytosol. PPCOAOR (EC 1.3.8.7), no gene assigned.
- 3-Hydroxypropionyl-CoA <=> H2O + Propenoyl-CoA in the cytosol or cell or cytosol. HPCHL (EC 4.2.1.17), encoded by XOO1848 or XOO2452.

Genes: XOO2361, XOO2793, XOO2363, XOO1848, XOO2452